Organism: Nocardioides sp. (strain ATCC BAA-499 / JS614)

Sub-pathway: dUMP from dCTP
Step 1 of 1: dCTP deaminase, dUMP-forming, gene dcd (Noca_4412), UniProt A1SQ24, EC 3.5.4.30
  dCTP + 2 H2O = dUMP + NH4(+) + diphosphate [RHEA:19205]
  Function: Bifunctional enzyme that catalyzes both the deamination of dCTP to dUTP and the hydrolysis of dUTP to dUMP without releasing the toxic dUTP intermediate.
  Evidence for the pathway: by sequence model

Pathway: dUMP biosynthesis (pyrimidine metabolism) in Nocardioides sp. (strain ATCC BAA-499 / JS614).
